D-alanine biosynthesis in Pelotomaculum thermopropionicum (strain DSM 13744 / JCM 10971 / SI)

Class: Amino-acid biosynthesis

Sub-pathway: D-alanine from L-alanine
Step 1 of 1: Alanine racemase, gene alr (PTH_0660), UniProt A5D4I1, EC 5.1.1.1
  L-alanine = D-alanine [RHEA:20249]
  Cofactors: pyridoxal 5'-phosphate
  Function: Catalyzes the interconversion of L-alanine and D-alanine. May also act on other amino acids.
  Evidence for the pathway: by sequence model
